EC 3.1.3.11: fructose-bisphosphatase (BRENDA) (part 14 of 17)

Protein in Malus domestica: studied in [Zhou 2004]
Substrates and products in Malus domestica: D-fructose 1,6-bisphosphate + H2O -> D-fructose 6-phosphate + phosphate (enzyme is highly specific for D-fructose 1,6-bisphosphate. At 1 mM substrate, activity is only 40% of the activity at 0.06 mM substrate) [Zhou 2004]; no substrate: D-glucose 1-phosphate, D-glucose 6-phosphate, sorbitol 6-phosphate, phosphoenolpyruvate, D-fructose 6-phosphate, 3-glycerate phosphate, dihydroxyacetone [Zhou 2004]
Metals and ions in Malus domestica: Mg2+ (or Mn2+, required. Km-value for Mg2+ is 0.59 mM) [Zhou 2004]; Mn2+ (or Mg2+, required. Km-value for Mn2+ is 0.062 mM. Mn2+ enhances Mg2+ activated enzyme activity) [Zhou 2004]
Activators (+) in Malus domestica: ammonium sulfate (10 mM, 127% of initial activity, 50 mM, no residual activity) [Zhou 2004]; 60 min at 60°C, 85% increase in enzyme activity [Zhou 2004]
Inhibitors (-) in Malus domestica: ammonium sulfate (10 mM, 127% of initial activity, 50 mM, no residual activity) [Zhou 2004]; AMP (non-competitive. AMP, D-fructose 6-phosphate, D-fructose 1,6-bisphosphate interact in a synergistic way to inhibit the enzyme activity) [Zhou 2004]; Ca2+ (0.05 mM, 41% residual activity) [Zhou 2004]; Cu2+ (1 mM, no residual activity) [Zhou 2004]; D-fructose 1,6-bisphosphate (competitive, changes substrate saturation curve from hyperbolic to sigmoidal. AMP, D-fructose 6-phosphate, D-fructose 1,6-bisphosphate interact in a synergistic way to inhibit the enzyme activity) [Zhou 2004]; D-fructose 6-phosphate (mixed-type. AMP, D-fructose 6-phosphate, D-fructose 1,6-bisphosphate interact in a synergistic way to inhibit the enzyme activity) [Zhou 2004]; Hg2+ (0.1 mM, no residual activity) [Zhou 2004]; Li+ [Zhou 2004]; sorbitol increases the susceptibility of the enzyme to inhibition by high concentrations of D-fructose 1,6-bisphosphate [Zhou 2004]; Zn2+ [Zhou 2004]
Ki in Malus domestica: 0.47 mM for D-fructose 6-phosphate [Zhou 2004]
KM in Malus domestica: 0.0031 mM for D-fructose 1,6-bisphosphate [Zhou 2004]
Localisation in Malus domestica: cytosol [Zhou 2004]
Source tissue in Malus domestica: leaf [Zhou 2004]
Subunits in Malus domestica: tetramer (4 * 37000, SDS-PAGE) [Zhou 2004]
Molecular weight in Malus domestica: 37000 Da (4 * 37000, SDS-PAGE) [Zhou 2004]; 150000 Da (gel filtration) [Zhou 2004]
pH optimum in Malus domestica: 7.5-8.8 (at 5 mM Mg2+) [Zhou 2004]
Thermal stability in Malus domestica: 4 °C (purification at 4°C, loss of 80% of the enzyme activity) [Zhou 2004]; 60 °C (60 min, 85% increase in enzyme activity) [Zhou 2004]

Protein in Phagocata sibirica: studied in [Burenina 2011]
Natural substrates and products in Phagocata sibirica: D-fructose 1,6-bisphosphate + H2O -> D-fructose 6-phosphate + phosphate [Burenina 2011]
Metals and ions in Phagocata sibirica: Mg2+ (required) [Burenina 2011]; Mn2+ (required) [Burenina 2011]
Activators (+) in Phagocata sibirica: ADP [Burenina 2011]; AMP [Burenina 2011]; ATP (activates the microsomal and mitochondrial enzyme, inhibits the cytosoli enzyme) [Burenina 2011]
Inhibitors (-) in Phagocata sibirica: 4-chloromercuribenzoate [Burenina 2011]; ATP (activates the microsomal and mitochondrial enzyme, inhibits the cytosoli enzyme) [Burenina 2011]; citrate [Burenina 2011]; Cu2+ [Burenina 2011]; cysteine [Burenina 2011]; DTT [Burenina 2011]; EDTA [Burenina 2011]; Li+ [Burenina 2011]; Na+ [Burenina 2011]; NaF [Burenina 2011]; Zn2+ [Burenina 2011]
Specific activity in Phagocata sibirica: kinetic parameters of fructose bisphosphatases in subcellular fractions dependent on presence of Mn2+ or Mg2+, overview [Burenina 2011]
Function in Phagocata sibirica: metabolism (fructose bisphosphatase is the key enzyme of gluconeogenesis) [Burenina 2011]
Localisation in Phagocata sibirica: cytosol [Burenina 2011]; microsome [Burenina 2011]; mitochondrion [Burenina 2011]
Names used in Phagocata sibirica: FBPase [Burenina 2011]; fructose bisphosphatase [Burenina 2011]

Protein in Rhodococcus opacus: studied in [Amachi 1979]
Natural substrates and products in Rhodococcus opacus: D-fructose 1,6-diphosphate + H2O -> ? (isoenzyme A is present when the organism is grown under autotrophic conditions but is not synthesized during heterotrophic growth. Isoenzyme B is detected in both autothrophically and heterotrophically grown organisms) [Amachi 1979]
Substrates and products in Rhodococcus opacus: D-fructose 1,6-diphosphate + H2O -> D-fructose 6-phosphate + phosphate [Amachi 1979]; sedoheptulose 1,7-bisphosphate + H2O -> sedoheptulose 7-phosphate + phosphate [Amachi 1979]
Metals and ions in Rhodococcus opacus: Mg2+ (required) [Amachi 1979]; Mn2+ (can partially replace Mg2+ in activation) [Amachi 1979]
Activators (+) in Rhodococcus opacus: EDTA (stimulates) [Amachi 1979]
Inhibitors (-) in Rhodococcus opacus: AMP (0.1 mM, 9% inhibition of isoenzyme A, complete inhibition of isoenzyme B) [Amachi 1979]; ATP [Amachi 1979]; Mn2+ (inhibition above 0.5 mM) [Amachi 1979]; NAD+ (no inhibition of isoenzyme A, 67% inhibition of isoenzyme B) [Amachi 1979]; NADH (20% inhibition of isoenzyme A, 83% inhibition of isoenzyme B) [Amachi 1979]; Ribulose 1,5-diphosphate (1 mM, 48% inhibition of isoenzyme A, 3% inhibition of isoenzyme B) [Amachi 1979]
KM in Rhodococcus opacus: 0.015 mM for sedoheptulose 1,7-diphosphate (isoenzyme A and B) [Amachi 1979]; 0.017 mM for fructose 1,6-diphosphate (isoenzyme A and B) [Amachi 1979]
Specific activity in Rhodococcus opacus: 0.75 µmol/min/mg (isoenzyme B, hydrolysis of sedoheptulose 1,6-diphosphate) [Amachi 1979]; 3.39 µmol/min/mg (isoenzyme B, hydrolysis of fructose 1,6-diphosphate) [Amachi 1979]; 11.82 µmol/min/mg (isoenzyme A, hydrolysis of fructose 1,6-diphosphate) [Amachi 1979]; 20.45 µmol/min/mg (isoenzyme B, hydrolysis of sedoheptulose 1,6-diphosphate) [Amachi 1979]
Molecular weight in Rhodococcus opacus: 140000 Da (isoenzyme A, gel filtration) [Amachi 1979]; 190000 Da (isoenzyme B, gel filtration) [Amachi 1979]
pH optimum in Rhodococcus opacus: 8.2 (isoenzyme A, hydrolysis of fructose 1,6-diphosphate or sedoheptulose 1,7-diphosphate) [Amachi 1979]; 8.8-9 (isoenzyme B, hydrolysis of fructose 1,6-diphosphate or sedoheptulose 1,7-diphosphate) [Amachi 1979]
Purification in Rhodococcus opacus: partial, 2 isoenzymes: A and B [Amachi 1979]

Protein in Pyrococcus furiosus: fbpA (Q8TZH9) [Verhees 2002]
Natural substrates and products in Pyrococcus furiosus: D-fructose 1,6-bisphosphate + H2O -> D-fructose 6-phosphate + phosphate (enzyme is usually regarded as a regulatory enzyme of gluconeogenesis) [Verhees 2002]
Substrates and products in Pyrococcus furiosus: D-fructose 1,6-bisphosphate + H2O -> D-fructose 6-phosphate + phosphate [Verhees 2002]; D-glucose-1-phosphate + H2O -> D-glucose + phosphate [Verhees 2002]; glycerol-2-phosphate + H2O -> glycerol + phosphate [Verhees 2002]; myo-inositol 1-phosphate + H2O -> myo-inositol + phosphate [Verhees 2002]
Metals and ions in Pyrococcus furiosus: Mg2+ (required) [Verhees 2002]
Inhibitors (-) in Pyrococcus furiosus: ADP [Verhees 2002]; ATP [Verhees 2002]; D-glucose 6-phosphate [Verhees 2002]; Li+ [Verhees 2002]; Na+, K+, phosphoenolpyruvate [Verhees 2002]
KM in Pyrococcus furiosus: 0.31 mM for D-fructose 1,6-bisphosphate (pH 8.0, 50°C) [Verhees 2002]; 0.32 mM for D-fructose 1,6-bisphosphate (pH 8.0, 22°C) [Verhees 2002]
kcat in Pyrococcus furiosus: 0.3 s-1 for D-fructose 1,6-bisphosphate (pH 8.0, 50°C) [Verhees 2002]; 18 s-1 for D-fructose 1,6-bisphosphate (pH 8.0, 22°C) [Verhees 2002]
Subunits in Pyrococcus furiosus: dimer (2 * 33000, gel filtration, 2 * 27900, SDS-PAGE) [Verhees 2002]
Molecular weight in Pyrococcus furiosus: 27900 Da (2 * 33000, gel filtration, 2 * 27900, SDS-PAGE) [Verhees 2002]; 33000 Da (2 * 33000, gel filtration, 2 * 27900, SDS-PAGE) [Verhees 2002]; 66800 Da (gel filtartion, recombinant enzyme) [Verhees 2002]
Temperature optimum in Pyrococcus furiosus: 100 °C (pH 7.4) [Verhees 2002]
Cloning in Pyrococcus furiosus: expression in Escherichia coli [Verhees 2002]
Purification in Pyrococcus furiosus: the recombinant enzyme [Verhees 2002]
Names used in Pyrococcus furiosus: FBPase IV (the enzyme is present in euryarchaeal and hyperthermophilic bacterial species) [Verhees 2002]

Protein in Thermococcus kodakarensis: fbp (Q8NKR9) (KOD1) [Rashid 2002]; isoforms imp, inositol monophosphatatase/fructose 1,6-bisphosphatase ortholog, and fbp [Sato 2004]
Natural substrates and products in Thermococcus kodakarensis: D-fructose 1,6-bisphosphate + H2O -> D-fructose 6-phosphate + phosphate (enzyme is usually regarded as a regulatory enzyme of gluconeogenesis) [Rashid 2002]
Substrates and products in Thermococcus kodakarensis: D-fructose 1,6-bisphosphate + H2O -> D-fructose 6-phosphate + phosphate [Rashid 2002]; not: D-fructose 1-phosphate, D-fructose 6-phosphate, D-fructose 2,6-bisphosphate, glycerol 3-phosphate, glycerol 1-phosphate [Rashid 2002]
Metals and ions in Thermococcus kodakarensis: Mg2+ [Rashid 2002]; Mn2+ (1 mM, 4fold increase of activity) [Rashid 2002]; not: Ca2+, Ni2+ [Rashid 2002]; Zn2+ (1 mM) [Rashid 2002]
Activators (+) in Thermococcus kodakarensis: dithioerythritol (in combination wit Mg2+) [Rashid 2002]
Inhibitors (-) in Thermococcus kodakarensis: D-fructose-2,6-bisphosphate [Rashid 2002]; not: AMP [Rashid 2002]
KM in Thermococcus kodakarensis: 0.1 mM for D-fructose 1,6-bisphosphate (95°C) [Rashid 2002]
kcat in Thermococcus kodakarensis: 17 s-1 for D-fructose 1,6-bisphosphate (95°C) [Rashid 2002]
Subunits in Thermococcus kodakarensis: octamer (8 * 42000, SDS-PAGE) [Rashid 2002]
Molecular weight in Thermococcus kodakarensis: 42000 Da (8 * 42000, SDS-PAGE) [Rashid 2002]; 340000 Da (gel filtration) [Rashid 2002]
pH optimum in Thermococcus kodakarensis: 8 (in presence of 20 mM Mg2+ and 20 mM dithioerythritol) [Rashid 2002]
Temperature optimum in Thermococcus kodakarensis: 95 °C (in presence of 20 mM Mg2+ and 20 mM dithioerythritol) [Rashid 2002]
Temperature range in Thermococcus kodakarensis: 37-95 °C (the enzyme shows a nearly linear increase in activity between 37°C and 95°C) [Rashid 2002]
Thermal stability in Thermococcus kodakarensis: 100 °C (half-life of 150 min in boiling water) [Rashid 2002]
Purification in Thermococcus kodakarensis: the recombinant enzyme [Rashid 2002]
Application in Thermococcus kodakarensis: deletion mutants of the isoforms imp and fbp. Fbp null mutant cannot grow under gluconeogenetic conditions while glycolytic growth is unimpaired, disruption results in complete abolishment of intracellular enzymic activity. Endogenous imp gene cannot complement the defect of fbp disruption, and its disruption does not lead to any detectable phenotypic changes [Sato 2004]

Protein in Brassica napus: studied in [Rodriguez-Suarez 1997, Reichert 2003]; P46267 [Caporaletti 2007]
Substrates and products in Brassica napus: D-fructose 1,6-diphosphate + H2O -> D-fructose 6-phosphate + phosphate [Rodriguez-Suarez 1997]; D-fructose 1,6-bisphosphate + H2O -> D-fructose 6-phosphate + phosphate [Caporaletti 2007]
Metals and ions in Brassica napus: Ca2+ (requied for activation of FBPase by 2-Cys peroxiredoxin) [Caporaletti 2007]
Activators (+) in Brassica napus: 2-Cys peroxiredoxin (stimulates the activity of chloroplast fructose-1,6-bisphosphatase. Enhancement of CFBPase activity requires both 1 mM D-D-fructose 1,6-bisphosphate and 0.05 mM Ca2+) [Caporaletti 2007]
Inhibitors (-) in Brassica napus: Ca2+ (wild type and mutant enzyme) [Rodriguez-Suarez 1997]
Localisation in Brassica napus: chloroplast (light enhances the activity of chloroplast enzyme via a cascade of thiol/disulfide exchanges) [Rodriguez-Suarez 1997]; cytoplasm [Rodriguez-Suarez 1997]; chloroplast [Caporaletti 2007]
Source tissue in Brassica napus: leaf [Caporaletti 2007]
Variants in Brassica napus: C157S (slightly more active than wild type enzyme) [Rodriguez-Suarez 1997]; C157S/C174S (activity remains unchanged) [Rodriguez-Suarez 1997]; C174S (mildly less active than wild type enzyme) [Rodriguez-Suarez 1997]; C174S/C179S (slightly more active than wild type enzyme) [Rodriguez-Suarez 1997]; C174S/C307S (activity remains unchanged) [Rodriguez-Suarez 1997]; C179S (slightly more active than wild type enzyme) [Rodriguez-Suarez 1997]; C307S (activity remains unchanged) [Rodriguez-Suarez 1997]; C53S (mildly less active than wild type enzyme) [Rodriguez-Suarez 1997]; C53S/C174S (mildly less active than wild type enzyme) [Rodriguez-Suarez 1997]; C96S (slightly more active than wild type enzyme) [Rodriguez-Suarez 1997]
Names used in Brassica napus: CFBPase [Caporaletti 2007]

Protein in Oryza sativa: rice [Reichert 2003]; seedlings, salt-sensitive and salt-tolerant varieties [Ghosh 2001]; studied in [Lee 2008]
Substrates and products in Oryza sativa: D-fructose 1,6-bisphosphate + H2O -> D-fructose 6-phosphate + phosphate [Ghosh 2001, Lee 2008]
Inhibitors (-) in Oryza sativa: AMP (non-competitive inhibition of cytosolic enzyme, the chloroplatic enzyme is AMP-insensitive) [Ghosh 2001]; KCl (in vitro: at higher concentration KCl inhibits the salt-sensitive rice, but the salt-tolerant rice remains unaffected) [Ghosh 2001]; not: NH4CL [Ghosh 2001]; NaCl (in vivo: The presence of 100 mM NaCl in the growth medium only marginally alters the cytosolic and chloroplastic enzyme activities of salt-tolerant varieties whereas both the activities decline appreciably in salt-sensitive varieties tested. in vitro: comparison of inhibition of chloroplastic enzyme in a salt-sensitive and a salt-tolerant enzyme, protection against inhibition in salt-sensitve rice by mannitol, inositol, pinitol, sorbitol, trehalose, sucrose and proline) [Ghosh 2001]
KM in Oryza sativa: 0.066 mM for D-fructose 1,6-bisphosphate (pH 7.5, 37°C, chloroplastic enzyme) [Ghosh 2001]
Specific activity in Oryza sativa: comparison of activities of chloroplastic and cytosolic enzyme in three salt-sensitive and seven salt-tolerant varieties in absence and presence of NaCl [Ghosh 2001]
Localisation in Oryza sativa: chloroplast [Ghosh 2001]; cytosol [Ghosh 2001]
Source tissue in Oryza sativa: leaf [Ghosh 2001, Lee 2008]
Variants in Oryza sativa: OscFBP1 mutants (mutant allele oscfbp1-1 containing a Tos17 insertion in the second exon, and mutant allele oscfbp1-2 harbouring a T-DNA insertion in the third intron) exhibit markedly decreased photosynthetic rates and severe growth retardation with reduced chlorophyll content, which results in plant death. Analysis of primary carbon metabolites reveals both significantly reduced levels of sucrose, glucose, fructose and starch in leaves of these mutants, and a high accumulation of sucrose to starch in leaves of rice plants. In the oscfbp1 mutants, products of glycolysis and the TCA cycle are significantly increased. A partitioning experiment of 14C-labelled photoassimilates reveals altered carbon distributions including a slight increase in the insoluble fraction representing transitory starch, a significant decrease in the neutral fraction corresponding to soluble sugars and a high accumulation of phosphorylated intermediates and carboxylic acid fractions in the oscfbp1 mutants [Lee 2008]
Subunits in Oryza sativa: tetramer (4 * 43000, SDS-PAGE) [Ghosh 2001]
Molecular weight in Oryza sativa: 43000 Da (4 * 43000, SDS-PAGE) [Ghosh 2001]; 170000 Da (chloroplastic enzyme) [Ghosh 2001]
pH optimum in Oryza sativa: 7-7.5 [Ghosh 2001]
Purification in Oryza sativa: salt sensitive enzyme IR26 [Ghosh 2001]
Names used in Oryza sativa: CFBPase [Lee 2008]; fructose-bisphosphatase [Lee 2008]; OscFBP1 [Lee 2008]

Protein in Thermococcus onnurineus: studied in [Lee 2010]
Natural substrates and products in Thermococcus onnurineus: D-fructose 1,6-bisphosphate + H2O -> D-fructose 6-phosphate + phosphate [Lee 2010]
Substrates and products in Thermococcus onnurineus: D-fructose 1,6-bisphosphate + H2O -> D-fructose 6-phosphate + phosphate (best substrate) [Lee 2010]; the enzyme TNA1-Fbp has broad substrate specificities for D-fructose-1,6-bisphosphate and its analogues including D-fructose 1-bisphosphate, D-fructose 6-phosphate, D-glucose 1-phosphate, D-glucose 6-phosphate, glycerol 2-phosphate, and phosphoenolpyruvate, as well as AMP, ADP ATP, substrate specificity, overview [Lee 2010]
Metals and ions in Thermococcus onnurineus: Mg2+ (activates 5fold at 1 mM) [Lee 2010]; no activation by Li+ [Lee 2010]
Inhibitors (-) in Thermococcus onnurineus: ADP [Lee 2010]; ATP [Lee 2010]; Ca2+ [Lee 2010]; no inhibition by AMP [Lee 2010]; phosphoenolpyruvate [Lee 2010]
pH optimum in Thermococcus onnurineus: 8 [Lee 2010]
Temperature optimum in Thermococcus onnurineus: 95 °C [Lee 2010]
pH stability in Thermococcus onnurineus: 8 (purified recombinant enzyme, 95°C, half-life is 8 h) [Lee 2010]
Thermal stability in Thermococcus onnurineus: 95 °C (purified recombinant enzyme, pH 8.0, half-life is 8 h) [Lee 2010]
Cloning in Thermococcus onnurineus: subcloning in Escherichia coli strain DH5alpha, expression in Escherichia coli strain BL21(DE3) [Lee 2010]
Names used in Thermococcus onnurineus: class V FBPase [Lee 2010]; class V fructose-1,6-bisphosphatase [Lee 2010]; FBPase [Lee 2010]; fructose-1,6-bisphosphatase [Lee 2010]; TNA1-Fbp [Lee 2010]

Protein in Zea mays: studied in [Nishizawa 1981, Woodrow 1982, Nel 1992]
Substrates and products in Zea mays: D-fructose 1,6-diphosphate + H2O -> D-fructose 6-phosphate + phosphate [Nishizawa 1981, Woodrow 1982, Nel 1992]; sedoheptulose 1,7-bisphosphate + H2O -> sedoheptulose 7-phosphate + phosphate (no activity) [Nishizawa 1981]
Metals and ions in Zea mays: Mg2+ (required) [Nishizawa 1981]
Activators (+) in Zea mays: Thioredoxin f (activates) [Nishizawa 1981]; phosphate (stimulates) [Woodrow 1982]
Inhibitors (-) in Zea mays: dehydroascorbate (deactivates the enzyme activated by reduced thioredoxin f) [Nishizawa 1981]; oxidized glutathione (deactivates the enzyme activated by reduced thioredoxin f) [Nishizawa 1981]
Specific activity in Zea mays: 62.5 µmol/min/mg [Nishizawa 1981]
Localisation in Zea mays: cytoplasm [Woodrow 1982, Nel 1992]
Source tissue in Zea mays: leaf [Nishizawa 1981, Nel 1992]; root [Woodrow 1982]
Subunits in Zea mays: tetramer (4 * 46000, SDS-PAGE) [Nishizawa 1981]; tetramer [Nel 1992]
Molecular weight in Zea mays: 46000 Da (4 * 46000, SDS-PAGE) [Nishizawa 1981]; 184000 Da (gel filtration) [Nishizawa 1981]
pH optimum in Zea mays: 7.7 (in presence of thioredoxin f) [Nishizawa 1981]; 8.2 (in absence of thioredoxin f) [Nishizawa 1981]; 6.9 (in presence of 0.14 mM phosphate) [Woodrow 1982]; 7.6 (in presence of 5 mM phosphate) [Woodrow 1982]

Protein in Thermosynechococcus vestitus: tll1276 (Q8DJE9) (tll1276 (Q8DJE9): bifunctional D-fructose 1,6-bisphosphatase class 2/sedoheptulose 1,7-bisphosphatase, EC 3.1.3.11 and EC 3.1.3.37, respectively) [Cotton 2015]
Natural substrates and products in Thermosynechococcus vestitus: D-fructose 1,6-bisphosphate + H2O -> D-fructose 6-phosphate + phosphate [Cotton 2015]; a dual-function fructose-1,6/sedoheptulose-1,7-bisphosphatase (FBP/SBPase) exhibiting activity of EC 3.1.3.37, sedoheptulose 1,7-diphosphatase, and 3.1.3.11, fructose 1,6-bisphosphatase [Cotton 2015]
Inhibitors (-) in Thermosynechococcus vestitus: AMP (a regulatory inhibitor, AMP-binding loop structure analysis) [Cotton 2015]
Function in Thermosynechococcus vestitus: evolution (the FBP/SBPase found in Thermosynechococcus elongatus is a type II FBPase, a member of the larger Li+-sensitive phosphatase superfamily. It shares 80% sequence identity with the Synechocystis sp. PCC 6803 FBP/SBPase) [Cotton 2015]; active-site residue are Asp33, Glu57, Glu100, Thr102, Tyr131, Lys134, Arg176, Arg178, Asp198, Asp200, and Glu225 [Cotton 2015]; physiological function (bifunctional enzyme FBP/SBPase is unique in that it catalyses two separate reactions in the Calvin cycle, both of which are catalysed by separate enzymes in plants. The reactions catalysed by FBP/SBPase are important for Calvin cycle flux, as indicated by their high predicted metabolic control coefficients) [Cotton 2015]
Subunits in Thermosynechococcus vestitus: three-dimensional structure analysis and comparison to the Synechocystis sp. PCC 6803 enzyme structure [Cotton 2015]
Crystal structure in Thermosynechococcus vestitus: hanging-drop vapour diffusion, structure of the dual-function fructose-1,6/sedoheptulose-1,7-bisphosphatase bound with sedoheptulose-7-phosphate [Cotton 2015]; purified enzyme with bound sedoheptulose-7-phosphate in the absence of AMP, hanging drop vapour diffusion method, mixing of 0.001 ml of 15 mg/ml protein in 50 mM Tris-HCl pH 7.9, 50 mM NaCl, 1 mM Mg-sedoheptulose-7-phosphate, and 0.2 M MgCl2, with 0.001 ml of reservoir solution containing 0.06 M Na HEPES pH 7.5, 0.12 M MgCl2, and 27% v/v PEG 400, and equilibration over 0.1 ml of reservoir solution, X-ray diffraction structure determination and analysis at 2.34 A resolution [Cotton 2015]; structure with sedoheptulose-7-phosphate bound and in the absence of AMP, space group I4122. In the absence of AMP, the AMP-binding region is disordered [Cotton 2015]
Cloning in Thermosynechococcus vestitus: expression in Escherichia coli [Cotton 2015]; gene tll1276, recombinant expression in Escherichia coli strain KRX [Cotton 2015]
Purification in Thermosynechococcus vestitus: recombinant enzyme from Escherichia coli strain KRX [Cotton 2015]
Names used in Thermosynechococcus vestitus: dual-function fructose-1,6/sedoheptulose-1,7-bisphosphatase [Cotton 2015]; FBP/SBPase [Cotton 2015]; fructose-1,6/sedoheptulose-1,7-bisphosphatase [Cotton 2015]; cf. Ec 3.1.3.37 [Cotton 2015]; tll1276 [Cotton 2015]; type II FBPase [Cotton 2015]

Protein in Archaeoglobus fulgidus: inositol monophosphatase exhibits enzyme activity [Wang 2006]; suhB (O30298) [Stieglitz 2002]; suhB (O30298) (cf. EC 3.1.3.108, EC 3.1.3.25) [Kawai 2008]
Substrates and products in Archaeoglobus fulgidus: D-fructose 1,6-bisphosphate + H2O -> D-fructose 6-phosphate + phosphate [Wang 2006, Stieglitz 2002, Kawai 2008]
Inhibitors (-) in Archaeoglobus fulgidus: Ca2+ [Stieglitz 2002]; Li+ [Stieglitz 2002]
IC50 in Archaeoglobus fulgidus: 290 mM for Li+ (pH 8.0, 85°C) [Stieglitz 2002]
KM in Archaeoglobus fulgidus: enzyme shows unusual temperature dependence for its main substrate di-myo-inositol 1,1-phosphate [Wang 2006]; 0.15 mM for D-fructose 1,6-bisphosphate (70°C) [Wang 2006]; 0.15 mM for D-fructose 1,6-bisphosphate (55°C) [Wang 2006]; 0.43 mM for D-fructose 1,6-bisphosphate (pH and temperature not specified in the publication) [Kawai 2008]
kcat in Archaeoglobus fulgidus: 212 s-1 for D-fructose 1,6-bisphosphate (pH and temperature not specified in the publication) [Kawai 2008]
kcat/KM in Archaeoglobus fulgidus: 56.8 mM-1 s-1 for D-fructose 1,6-bisphosphate (pH and temperature not specified in the publication) [Kawai 2008]
Thermal stability in Archaeoglobus fulgidus: 87 °C (Tm-value) [Stieglitz 2002]
Crystal structure in Archaeoglobus fulgidus: crystallized by vapor diffusion using hanging drops of 0.005 ml. The apoenzyme is crystallized in either 0.2 M ammonium nitrate and 30% PEG 3350 or 0.2 M dihydrogen ammonium phosphate and 30% PEG 3350 [Stieglitz 2002]
Cloning in Archaeoglobus fulgidus: overexpression in Escherichia coli [Stieglitz 2002]
Names used in Archaeoglobus fulgidus: AF2372 [Stieglitz 2002, Kawai 2008]; IMPase/FBPase [Stieglitz 2002]; SuhB [Stieglitz 2002]

Protein in Clonorchis sinensis: CLF_111764 (G7YVB4) [Liang 2013]
Substrates and products in Clonorchis sinensis: D-fructose 1,6-bisphosphate + H2O -> D-fructose 6-phosphate + phosphate [Liang 2013]
Metals and ions in Clonorchis sinensis: Cu2+ (stimulation increases in the order Mg2+, Mn2+, Zn2+, Cu2+. Mg2+ stimulates below 5 mM, inhibits above 10 mM) [Liang 2013]; Mg2+ (stimulation increases in the order Mg2+, Mn2+, Zn2+, Cu2+. Mg2+ stimulates below 5 mM, inhibits above 10 mM) [Liang 2013]; Mn2+ (stimulation increases in the order Mg2+, Mn2+, Zn2+, Cu2+. Mg2+ stimulates below 5 mM, inhibits above 10 mM) [Liang 2013]; Zn2+ (stimulation increases in the order Mg2+, Mn2+, Zn2+, Cu2+. Mg2+ stimulates below 5 mM, inhibits above 10 mM) [Liang 2013]
Inhibitors (-) in Clonorchis sinensis: AMP (inhibitory below 0.2 mM) [Liang 2013]; Ca2+ (unique divalent metal ion inhibitor) [Liang 2013]; Mg2+ (inhibitory above 10 mM) [Liang 2013]
KM in Clonorchis sinensis: 0.0419 mM for D-fructose 1,6-bisphosphate (pH 7.5, 37°C) [Liang 2013]
Localisation in Clonorchis sinensis: extracellular [Liang 2013]
Source tissue in Clonorchis sinensis: intestine [Liang 2013]; larval integument [Liang 2013]; both transcriptional and translational level are higher in metacercariae of larva stages, than those in adult worm. Ubiquitous expression in metacercariae [Liang 2013]; vitellarium [Liang 2013]
pH optimum in Clonorchis sinensis: 7.5-8 [Liang 2013]
pH range in Clonorchis sinensis: 7-9.5 (more than 80% of maxiumum activity) [Liang 2013]
Temperature range in Clonorchis sinensis: 15-45 °C (more than 70% of maxiumum activity) [Liang 2013]
Application in Clonorchis sinensis: medicine (recombinant enzyme can specifically bind to the membrane of human hepatic stellate cell line LX-2 and stimulates proliferation and activation of LX-2, provoking upregulation of key fibrosis-related factors, such as alpha-smooth muscle actin, collagen I and collagen III. In infected rat, the enzyme is ubiquitously detected on the bile duct epithelial cells and the surface of hyperplastic adenoma close to the resident worms and the liver parenchyma, respectively) [Liang 2013]

Protein in Kluyveromyces marxianus: studied in [Toyoda 1984, Schabort 2017]
Natural substrates and products in Kluyveromyces marxianus: D-fructose 1,6-bisphosphate + H2O -> D-fructose 6-phosphate + phosphate [Schabort 2017]
Substrates and products in Kluyveromyces marxianus: D-fructose 1,6-diphosphate + H2O -> D-fructose 6-phosphate + phosphate [Toyoda 1984]
Inhibitors (-) in Kluyveromyces marxianus: AMP [Toyoda 1984]; fructose 2,6-diphosphate [Toyoda 1984]; rapid regulation of frucose-1,6-diphosphatase following glucose addition is controlled mainly by enzyme inhibitors [Toyoda 1984]
Specific activity in Kluyveromyces marxianus: 36 µmol/min/mg [Toyoda 1984]
Function in Kluyveromyces marxianus: metabolism (effects of the enzyme activity on the flux balance analyses of Kluyveromyces marxianus grown on glucose and xylose as respective carbon sources (e.g. cofactor balances and sugar uptake fluxes), simulations, detailed overview. Simulation of anaerobic conditions) [Schabort 2017]; metabolism (simulation study of yeast metabolism, that investigates the complex interplay between the cofactors ATP, NAD+ and NADP+, in particular, how they may affect the possible roles of fructose-1,6-bisphosphatase, the pentose phosphate pathway, glycerol production and the pyruvate dehydrogenase bypass. Using flux balance analysis, it is found that the potential role of fructose-1,6-bisphosphatase is highly dependent on the cofactor specificity of the oxidative pentose phosphate pathway and on the carbon source. The fructose-1,6-bisphosphatase/phosphofructokinase substrate cycle and its regulation probably plays a key role in energy homeostasis, even in yeasts under selected conditions, which could determine phenotype switching) [Schabort 2017]
Expression in Kluyveromyces marxianus: transcriptional regulation of the enzyme FBPase 1 in response to metabolic fluxes, overview [Schabort 2017]
Source tissue in Kluyveromyces marxianus: cells grown on glucose and xylose as respective carbon sources, aerobic conditions, optimization of culture conditions for up-regulation of FBP1 production, overview [Schabort 2017]
Post-translational modification in Kluyveromyces marxianus: side-chain modification (in absence of inhibitor, the enzyme is slowly phosphorylated with a maximum incorporation of 1 mol of phosphate per mol of enzyme. The presence of the inhibitors AMP and fructose 2,6-diphosphate greatly increases the phosphorylation rate with a maximum incorporation of 2 mol phosphate per mol of enzyme) [Toyoda 1984]
Subunits in Kluyveromyces marxianus: tetramer (4 * 35000, SDS-PAGE) [Toyoda 1984]
Molecular weight in Kluyveromyces marxianus: 35000 Da (4 * 35000, SDS-PAGE) [Toyoda 1984]; 155000 Da (sucrose density gradient centrifugation) [Toyoda 1984]
Names used in Kluyveromyces marxianus: F16BDEPHOS [Schabort 2017]; FBP1 [Schabort 2017]; fructose-1,6-bisphosphatase [Schabort 2017]

References:
[Nishizawa 1981] Nishizawa, A.N.; Buchanan, B.B. Enzyme regulation in C4 photosynthesis. Purification and properties of thioredoxin-linked fructose bisphosphatase and sedoheptulose bisphosphatase from corn leaves (1981), J. Biol. Chem., 256, 6119-6126.
[Toyoda 1984] Toyoda, Y.; Sy, J. Purification and phosphorylation of fructose-1,6-bisphosphatase from Kluyveromyces fragilis (1984), J. Biol. Chem., 259, 8718-8723.
[Woodrow 1982] Woodrow, I.E.; Kelly, G.J.; Latzko, E. Fructosebisphosphatase of plant roots (1982), Z. Pflanzenphysiol., 106, 119-127.
[Amachi 1979] Amachi, T.; Bowien, B. Characterization of two fructose bisphosphatase isoenzymes from the hydrogen bacterium Nocardia opaca 1b (1979), J. Gen. Microbiol., 113, 347-356.
[Rodriguez-Suarez 1997] Rodriguez-Suarez, R.J.; Mora-Garcia, S.; Wolosiuk, R.A. Characterization of cysteine residues involved in the reductive activation and the structural stability of rapeseed (Brassica napus) chloroplast fructose-1,6-bisphosphatase (1997), Biochem. Biophys. Res. Commun., 232, 388-393.
[Nel 1992] Nel, W.; Terblanche, S.E. Plant fructose-1,6-bisphosphatases: characteristics and properties (1992), Int. J. Biochem., 24, 1267-1283.
[Reichert 2003] Reichert, A.; Dennes, A.; Vetter, S.; Scheibe, R. Chloroplast fructose 1,6-bisphosphatase with changed redox modulation: comparison of the Galdieria enzyme with cysteine mutants from spinach (2003), Biochim. Biophys. Acta, 1645, 212-217.
[Verhees 2002] Verhees, C.H.; Akerboom, J.; Schiltz, E.; de Vos, W.M.; van der Oost, J. Molecular and biochemical characterization of a distinct type of fructose-1,6-bisphosphatase from Pyrococcus furiosus (2002), J. Bacteriol., 184, 3401-3405.
[Rashid 2002] Rashid, N.; Imanaka, H.; Kanai, T.; Fukui, T.; Atomi, H.; Imanaka, T. A novel candidate for the true fructose-1,6-bisphosphatase in Archaea (2002), J. Biol. Chem., 277, 30649-30655.
[Ghosh 2001] Ghosh, S.; Bagchi, S.; Lahiri Majumder, A. Chloroplast fructose-1,6-bisphosphatase from Oryza differs in salt tolerance property from the Porteresia enzyme and is protected by osmolytes (2001), Plant Sci., 160, 1171-1181.
[Wang 2006] Wang, Y.K.; Morgan, A.; Stieglitz, K.; Stec, B.; Thompson, B.; Miller, S.J.; Roberts, M.F. The temperature dependence of the inositol monophosphatase Km correlates with accumulation of di-myo-inositol 1,1'-phosphate in Archaeoglobus fulgidus (2006), Biochemistry, 45, 3307-3314.
[Sato 2004] Sato, T.; Imanaka, H.; Rashid, N.; Fukui, T.; Atomi, H.; Imanaka, T. Genetic evidence identifying the true gluconeogenic fructose-1,6-bisphosphatase in Thermococcus kodakaraensis and other hyperthermophiles (2004), J. Bacteriol., 186, 5799-5807.
[Zhou 2004] Zhou, R.; Cheng, L. Biochemical characterization of cytosolic fructose-1,6-bisphosphatase from apple (Malus domestica) leaves (2004), Plant Cell Physiol., 45, 879-886.
[Caporaletti 2007] Caporaletti, D.; D'Alessio, A.C.; Rodriguez-Suarez, R.J.; Senn, A.M.; Duek, P.D.; Wolosiuk, R.A. Non-reductive modulation of chloroplast fructose-1,6-bisphosphatase by 2-Cys peroxiredoxin (2007), Biochem. Biophys. Res. Commun., 355, 722-727.
[Lee 2008] Lee, S.K.; Jeon, J.S.; Boernke, F.; Voll, L.; Cho, J.I.; Goh, C.H.; Jeong, S.W.; Park, Y.I.; Kim, S.J.; Choi, S.B.; Miyao, A.; Hirochika, H.; An, G.; Cho, M.H.; Bhoo, S.H.; Sonnewald, U.; Hahn, T.R. Loss of cytosolic fructose-1,6-bisphosphatase limits photosynthetic sucrose synthesis and causes severe growth retardations in rice (Oryza sativa) (2008), Plant Cell Environ., 31, 1851-1863.
[Burenina 2011] Burenina, E. Activity and properties of fructose bisphosphatase of turbellaria Phagocata sibirica (2011), J. Evol. Biochem. Physiol., 47, 251-259.
[Lee 2010] Lee, Y.G.; Kang, S.G.; Lee, J.H.; Kim, S.I.; Chung, Y.H. Characterization of hyperthermostable fructose-1,6-bisphosphatase from Thermococcus onnurineus NA1 (2010), J. Microbiol., 48, 803-807.
[Stieglitz 2002] Stieglitz, K.A.; Johnson, K.A.; Yang, H.; Roberts, M.F.; Seaton, B.A.; Head, J.F.; Stec, B. Crystal structure of a dual activity IMPase/FBPase (AF2372) from Archaeoglobus fulgidus. The story of a mobile loop (2002), J. Biol. Chem., 277, 22863-22874.
[Liang 2013] Liang, P.; Sun, J.; Huang, Y.; Zhang, F.; Zhou, J.; Hu, Y.; Wang, X.; Liang, C.; Zheng, M.; Xu, Y.; Mao, Q.; Hu, X.; Li, X.; Xu, J.; Lu, G.; Yu, X. Biochemical characterization and functional analysis of fructose-1,6-bisphosphatase from Clonorchis sinensis (2013), Mol. Biol. Rep., 40, 4371-4382.
[Cotton 2015] Cotton, C.; Kabasakal, B.; Miah, N.; Murray, J. Structure of the dual-function fructose-1,6/sedoheptulose-1,7-bisphosphatase from Thermosynechococcus elongatus bound with sedoheptulose-7-phosphate (2015), Acta Crystallogr. Sect. F, 71, 1341-1345 .
[Schabort 2017] Schabort, D.T.W.P.; Kilian, S.G.; du Preez, J.C. Elucidation of new condition-dependent roles for fructose-1,6-bisphosphatase linked to cofactor balances (2017), PLoS ONE, 12, e0177319 .
[Kawai 2008] Kawai, S.; Murata, K. Structure and function of NAD kinase and NADP phosphatase key enzymes that regulate the intracellular balance of NAD(H) and NADP(H) (2008), Biosci. Biotechnol. Biochem., 72, 919-930 .